a fatty acyl-[ACP] + a 1,2-diacylglycerol = a triacylglycerol + holo-[ACP]
Rhea reaction RHEA:68124

Left side:
- a fatty acyl-[ACP]: GENERIC:14125; reactive part O-(S-fatty acylpantetheine-4'-phosphoryl)-L-serine residue (CHEBI:138651)
- a 1,2-diacylglycerol [1,2-diglyceride]: CHEBI:49172; formula C5H6O5R2, charge 0; SMILES [1*]C(=O)OCC(CO)OC([2*])=O
Right side:
- a triacylglycerol [triglyceride]: CHEBI:17855; formula C6H5O6R3, charge 0; SMILES [1*]C(=O)OCC(COC([3*])=O)OC([2*])=O
- holo-[ACP]: GENERIC:9685; reactive part O-(pantetheine-4'-phosphoryl)-L-serine residue (CHEBI:64479)
Reaction SMILES (left to right): *N[C@@H](COP(=O)([O-])OCC(C)(C)[C@@H](O)C(=O)NCCC(=O)NCCSC(*)=O)C(*)=O.[1*]C(=O)OCC(CO)OC([2*])=O>>[1*]C(=O)OCC(COC([3*])=O)OC([2*])=O.*N[C@@H](COP(=O)([O-])OCC(C)(C)[C@@H](O)C(=O)NCCC(=O)NCCS)C(*)=O
Status: approved, chemically balanced.

Enzymes curated in Swiss-Prot (2 proteins, 1 organisms):
- Arabidopsis thaliana (Mouse-ear cress): PES2, Phytyl ester synthase 2, chloroplastic (Q9LW26; physiological direction left-to-right; experimental; PMID:22623494); PES1, Phytyl ester synthase 1, chloroplastic (Q9ZVN2; physiological direction left-to-right; experimental; PMID:22623494)

Literature: PMID:22623494
